Critical roles of the lncRNA CASC11 in tumor progression and cancer metastasis: The biomarker and therapeutic target potential
Critical roles of the lncRNA CASC11 in tumor progression and cancer metastasis: The biomarker and therapeutic target potential. Bei Wang, et al. Genes Dis. 2022 Mar;9(2):325-333. PMC8843879, F3

The molecular mechanisms of CASC11 in different human cancers. (A) Ovarian squamous cell carcinoma: CASC11 may mediate cisplatin resistance in OSCC cells. (B) Esophageal adenocarcinoma: CASC11 may lead to the poor prognosis of ECa by regulating KLF6. (C) Prostate cancer: SNPs of CASC11 are associated with the susceptibility to PC. (D) Small cell lung cancer: Activation of TGF-β1 is mediated by CASC11 and induces the EMT process, which in turn promotes tumor metastasis and proliferation. (E) Cervical carcinoma: the activity change of the WNT/β-catenin signaling pathway is correlated to the mechanism by which CASC11 promotes CC progression. (F) gastric cancer: LINC01116 and CASC11 coordinatively promote GC metastasis and invasion. (G) Hepatocellular carcinoma: CASC11 not only promotes the proliferation of HCC cells after carboplatin treatment, but also interacts with miR-21 to improve the survival rate of HCC cells. (H) Osteosarcoma: CASC11 binds to Snail mRNA, inhibiting its degradation, promoting OS metastasis and EMT transformation. KLF6: Zinc finger protein transcription; SNPs: Single nucleotide polymorphisms; TGF-β1: Transforming growth factor-β.

Text mining of the figure suggests these Homo sapiens genes: CASC2, CASC11, KLF6, LINC01116
